Protein: UBXN2B (UBX domain protein 2B)
Species: Homo sapiens
Database: PhosphoSitePlus regulatory sites
Protein type: Adaptor/scaffold; Endoplasmic reticulum
UniProt: Q14CS0

Modified sites with a known effect (2):
- S56 phosphorylation: PKATVFKsPRTPPQR | function: molecular association, regulation; intracellular localization | note: important for Golgi disassembly at mitosis; inhibits p37 binding to Golgi membranes | PMID 20875789
- T59 phosphorylation: TVFKSPRtPPQRFYS | function: molecular association, regulation; intracellular localization | note: important for Golgi disassembly at mitosis; inhibits p37 binding to Golgi membranes | PMID 20875789
